Pathway: L-valine biosynthesis
Organism: Synechococcus sp. (strain JA-3-3Ab) (Cyanobacteria bacterium Yellowstone A-Prime)

Class: Amino-acid biosynthesis

Sub-pathway: L-valine from pyruvate
Step 2 of 4: Ketol-acid reductoisomerase (NADP(+)), gene ilvC (CYA_0246), UniProt Q2JXL2, EC 1.1.1.86
  (2R)-2,3-dihydroxy-3-methylbutanoate + NADP(+) = (2S)-2-acetolactate + NADPH + H(+) [RHEA:22068]
  (2R,3R)-2,3-dihydroxy-3-methylpentanoate + NADP(+) = (S)-2-ethyl-2-hydroxy-3-oxobutanoate + NADPH + H(+) [RHEA:13493]
  Cofactors: Mg(2+)
  Function: Involved in the biosynthesis of branched-chain amino acids (BCAA). Catalyzes an alkyl-migration followed by a ketol-acid reduction of (S)-2-acetolactate (S2AL) to yield (R)-2,3-dihydroxy-isovalerate. In the isomerase reaction, S2AL is rearranged via a Mg-dependent methyl migration to produce 3-hydroxy-3-methyl-2-ketobutyrate (HMKB). In the reductase reaction, this 2-ketoacid undergoes a metal-dependent reduction by NADPH to yield (R)-2,3-dihydroxy-isovalerate.
  Evidence for the pathway: by sequence model
Step 3 of 4: Dihydroxy-acid dehydratase, gene ilvD (CYA_1697), UniProt Q2JTX6, EC 4.2.1.9
  (2R)-2,3-dihydroxy-3-methylbutanoate => 3-methyl-2-oxobutanoate + H2O [RHEA:24809]
  (2R,3R)-2,3-dihydroxy-3-methylpentanoate => (S)-3-methyl-2-oxopentanoate + H2O [RHEA:27694]
  Cofactors: [2Fe-2S] cluster, Mg(2+)
  Evidence for the pathway: by sequence model
